# mmu-miR-124-3p

Organism: Homo sapiens
Source: miRTarBase
Content: experimentally tested microRNA to target interactions; genes are those of the organism named

Repressed targets with strong evidence (1):
- CDK6 (cyclin dependent kinase 6): Western blot, Other; PMID 18577219
